SNR48 (SGD:S000006440)
GO-CAM causal activity model. Organism: Saccharomyces cerevisiae S288C.

Annotated activities:
- SNR48 acts in rRNA methylation [mutant phenotype: PMID 10024243]
- SNR48 has rRNA 2'-O-ribose methylation guide activity [mutant phenotype: PMID 10024243]
Other statements:
- SNR48 (located in nucleolus) [curator inference: PMID 10024243]
- SNR48 (part of box C/D methylation guide snoRNP complex) [curator inference: PMID 10024243]